Connecting Myokines and Metabolism
Connecting Myokines and Metabolism. Rexford S. Ahima, et al. Endocrinol Metab (Seoul). 2015 Sep;30(3):235-245. PMC4595346, Fig. 3

. Myostatin and insulin-like growth factor 1 (IGF-1) signaling pathways in skeletal muscle. Myostatin and other transforming growth factor β family members signal via activin receptor II (ActRII), Smad2, and Smad3, which blocks muscle differentiation and leads to muscle atrophy. Inhibition of regulatory-associated protein of mammalian target of rapamycin (mTOR) and mTOR complex 1 (mTORC1) has an additive effect on myostatin signaling. The IGF-1/Akt pathway induces skeletal muscle hypertrophy. ALK, activin receptor-like kinase; GDF11, growth differentiation factor 11; IGFR, IGF receptor; FoxO1, forkhead box protein O1; PI3K, phosphatidylinositol 3-kinase; GSK-3β, glycogen synthase kinase 3β; MuRF, muscle ring finger; p70S6K, p70 S6 kinase.

Automatic matches of the figure's words to Homo sapiens gene names (unchecked): GDF11, IGF1, ALK, SMAD2, SMAD3, SMAD7, SMAD4, GSK3B, CCND1
